Subunit: FCER2
Organism: Homo sapiens

Complexes listed under this subunit:
FCER2 x2 [PDB; PDB:4gj0, PDB:4j6p, PDB:4gk1, PDB:4j6k, PDB:2h2r, PDB:4j6m, PDB:4gi0, PDB:4g96]